menthyl anthranilate
Homo sapiens, Comparative Toxicogenomics Database, MeSH C413549

Menthyl anthranilate affects the activity of protein:
- TP53 (PMID 35435491)

Effects on cell and tissue processes:
- menthyl anthranilate metabolite affects ATP biosynthetic process, in HCT116 Cells (PMID 35435491)
